Reaction: L-Cysteine + 2 O-Succinyl-L-homoserine <-> Pyruvate + NH3 + 2 Succinate + L-Cystathionine (SABIO-RK)

Escherichia coli: cystathionine gamma-synthase (EC 2.5.1.48), metB (P00935). Source: Escherichia coli cystathionine gamma-synthase does not obey ping-pong kinetics. Novel continuous assays for the elimination and substitution reactions (PMID 14503880).
  O-Succinyl-L-homoserine + L-Cysteine => Pyruvate + Succinate + NH3 + L-Cystathionine; rate law Ping Pong (modified); recombinant; pH 7.8, 25 °C; kcat/Km(O-Succinyl-L-homoserine) 4.9e+04 ± 9000 M^-1 s^-1, kcat/Km(O-Succinyl-L-homoserine) 1350 ± 90 M^-1 s^-1, Ki(L-Cysteine) 0.00033 ± 9e-05 M, Km(O-Succinyl-L-homoserine) 0.0013 ± 0.0001 M, Km(L-Cysteine) 0.00011 ± 1e-05 M, kcat/Km(L-Cysteine) 1.06e+06 ± 7e+04 M^-1 s^-1, Km(O-Succinyl-L-homoserine) 0.0025 ± 0.0005 M, concentration(O-Succinyl-L-homoserine) 0.0001 to 0.0225 M, kcat 121 ± 5 s^-1, kcat 1.8 ± 0.05 s^-1, concentration(L-Cysteine) 2.3e-05 to 0.00135 M, concentration(unknown compound) 2.5e-08 to 9.3e-06 M